Pathway figure: Mediators of the extrinsic pathway of PCD by Fas and TNFR-1 signaling
Paper: Programmed cell death and new discoveries in the genetics of parkinsonism. Robert E. Burke. J Neurochem. ;104(4):875-890. PMC3082499, F2
Text mining of the figure suggests these Homo sapiens genes: FAS, TNF, TRADD, FADD, DAXX, BID

Caption: Mediators of the extrinsic pathway of PCD by Fas and TNFR-1 signaling. (a) The protein domain structures of Fas and TNFR-1. Each receptor has cysteine-rich domains (CRD) in the ligand binding region, characteristic of members of the TNF superfamily of receptors. There is a death domain in the intracellular portion of each receptor. (b) Fas death signaling patheways. (c) TNFR-1 signaling pathways. See text for details.
